Carboxymethylenebutenolidase homolog (gene CMBL, UniProt Q96DG6, HMDBP10109)

Organism: Homo sapiens
Type: enzyme
EC: 3.1.-.-
Location: Cytoplasm; cytosol
General function: Involved in hydrolase activity
Specific function: Cysteine hydrolase. Can convert the prodrug olmesartan medoxomil into its pharmacologically active metabolite olmerstatan, an angiotensin receptor blocker, in liver and intestine. May also activate beta-lactam antibiotics faropenem medoxomil and lenampicillin.
Domains: DLH (PF01738)

Reactions
cis-4-Carboxymethylenebut-2-en-4-olide + Water = 2-Maleylacetate (experimental data; R03893)
Protoanemonin + Water = cis-Acetylacrylate (experimental data; R05510)
cis-2-Chloro-4-carboxymethylenebut-2-en-1,4-olide + Water = 2-Chloromaleylacetate (experimental data; R05511)
2,5-Dichloro-carboxymethylenebut-2-en-4-olide + Water = 2,5-Dichloro-4-oxohex-2-enedioate (experimental data; R06835)
trans-4-Carboxymethylenebut-2-en-4-olide + Water = 2-Maleylacetate (experimental data; R06838)
reaction R08120 (experimental data)
reaction R08121 (experimental data)
2,3,5-Trichlorodienelactone + Water = 2,3,5-Trichloromaleylacetate (experimental data; R09136)
3-Chloro-2-methyldienelactone + Water = 3-Chloro-2-methylmaleylacetate (experimental data; R09220)
2-Chloro-5-methyl-cis-dienelactone + Water = 2-Chloro-5-methylmaleylacetate (experimental data; R09222)

Associated metabolites
Water; cis-4-Carboxymethylenebut-2-en-4-olide; 2-Maleylacetate; Protoanemonin; cis-Acetylacrylate; cis-2-Chloro-4-carboxymethylenebut-2-en-1,4-olide; 2-Chloromaleylacetate; 2,5-Dichloro-carboxymethylenebut-2-en-4-olide; 2,5-Dichloro-4-oxohex-2-enedioate; trans-4-Carboxymethylenebut-2-en-4-olide; Fluoride; 2,3,5-Trichlorodienelactone; 2,3,5-Trichloromaleylacetate; 3-Chloro-2-methyldienelactone; 3-Chloro-2-methylmaleylacetate; 2-Chloro-5-methyl-cis-dienelactone; 2-Chloro-5-methylmaleylacetate; Olmesartan medoxomil

Gene Ontology
Cellular component: cytosol
Function: catalytic activity; hydrolase activity
Molecular function: hydrolase activity

References
PMID 14702039, PMID 15489334, PMID 19608861, PMID 19413330, PMID 20177059